Docetaxel
Rattus norvegicus, Comparative Toxicogenomics Database, MeSH D000077143

Docetaxel results in decreased expression of mRNA:
- Mal, Mbp, Mpz, Pmp22 (PMID 19335538)

Docetaxel results in increased expression of mRNA:
- Il1b, Pomc, Ptgs2 (PMID 22902858)

Interactions in context:
- EPO protein results in decreased susceptibility to Docetaxel (PMID 20722073)
- 20-alpha-Dihydroprogesterone inhibits the reaction [Docetaxel results in decreased expression of MAL mRNA] (PMID 19335538)
- 20-alpha-Dihydroprogesterone inhibits the reaction [Docetaxel results in decreased expression of MBP mRNA] (PMID 19335538)
- 20-alpha-Dihydroprogesterone inhibits the reaction [Docetaxel results in decreased expression of MPZ mRNA] (PMID 19335538)
- 20-alpha-Dihydroprogesterone inhibits the reaction [Docetaxel results in decreased expression of PMP22 mRNA] (PMID 19335538)
- Celecoxib inhibits the reaction [Docetaxel results in increased expression of POMC mRNA] (PMID 22902858)
- N-(2-cyclohexyloxy-4-nitrophenyl)methanesulfonamide inhibits the reaction [Docetaxel results in increased expression of POMC mRNA] (PMID 22902858)

Effects on cell and tissue processes:
- Docetaxel affects apoptotic process, in Prostate, Cell Line (PMID 16731754)
- Docetaxel results in increased cell death, in Kidney, Cells (PMID 27543423)
- Docetaxel results in decreased cell population proliferation, in Kidney, Cells (PMID 27543423)
